Peptidoglycan biosynthesis in Streptococcus pneumoniae (strain JJA)

Class: Cell wall biogenesis

Member: D-alanine--D-alanine ligase, gene ddl (SPJ_1566), UniProt C1CFP2, EC 6.3.2.4
  2 D-alanine + ATP = D-alanyl-D-alanine + ADP + phosphate + H(+) [RHEA:11224]
  Cofactors: Mg(2+), Mn(2+)
  Location: Cytoplasm
  Evidence for the pathway: by sequence model
Member: UDP-N-acetylenolpyruvoylglucosamine reductase, gene murB (SPJ_1289), UniProt C1CEX8, EC 1.3.1.98
  UDP-N-acetyl-alpha-D-muramate + NADP(+) = UDP-N-acetyl-3-O-(1-carboxyvinyl)-alpha-D-glucosamine + NADPH + H(+) [RHEA:12248]
  Cofactors: FAD
  Location: Cytoplasm
  Function: Cell wall formation.
  Evidence for the pathway: by sequence model
Member: UDP-N-acetylmuramate--L-alanine ligase, gene murC (SPJ_1424), UniProt C1CFA5, EC 6.3.2.8
  UDP-N-acetyl-alpha-D-muramate + L-alanine + ATP = UDP-N-acetyl-alpha-D-muramoyl-L-alanine + ADP + phosphate + H(+) [RHEA:23372]
  Location: Cytoplasm
  Function: Cell wall formation.
  Evidence for the pathway: by sequence model
Member: UDP-N-acetylmuramoylalanine--D-glutamate ligase, gene murD (SPJ_0638), UniProt C1CD51, EC 6.3.2.9
  UDP-N-acetyl-alpha-D-muramoyl-L-alanine + D-glutamate + ATP = UDP-N-acetyl-alpha-D-muramoyl-L-alanyl-D-glutamate + ADP + phosphate + H(+) [RHEA:16429]
  Location: Cytoplasm
  Function: Cell wall formation. Catalyzes the addition of glutamate to the nucleotide precursor UDP-N-acetylmuramoyl-L-alanine (UMA).
  Evidence for the pathway: by sequence model
Member: UDP-N-acetylglucosamine--N-acetylmuramyl-(pentapeptide) pyrophosphoryl-undecaprenol N-acetylglucosamine transferase, gene murG (SPJ_0639), UniProt C1CD52, EC 2.4.1.227
  Mur2Ac(oyl-L-Ala-gamma-D-Glu-L-Lys-D-Ala-D-Ala)-di-trans,octa-cis-undecaprenyl diphosphate + UDP-N-acetyl-alpha-D-glucosamine = beta-D-GlcNAc-(1->4)-Mur2Ac(oyl-L-Ala-gamma-D-Glu-L-Lys-D-Ala-D-Ala)-di-trans,octa-cis-undecaprenyl diphosphate + UDP + H(+) [RHEA:23192]
  Location: Cell membrane; Peripheral membrane protein; Cytoplasmic side
  Evidence for the pathway: by sequence model
Member: Glutamate racemase, gene murI (SPJ_1786), UniProt C1CGA5, EC 5.1.1.3
  L-glutamate = D-glutamate [RHEA:12813]
  Evidence for the pathway: by sequence model
